EC 3.6.1.1: inorganic diphosphatase (BRENDA) (part 8 of 17)
Reaction: diphosphate + H2O = 2 phosphate

KM (continued):
- 0.083 mM for diphosphate (pH 8.0, 37°C, recombinant wild-type enzyme); Helicobacter pylori [Lee 2007]
- 0.09 mM for Mg-diphosphate; Helicobacter pylori [Oliva 2000]
- 0.098 mM for diphosphate (pH 8.0, 37°C, recombinant mutant C16S); Helicobacter pylori [Lee 2007]
- 0.099 mM for diphosphate (pH 8.0, 37°C, mutant F240A); Vigna radiata [Van 2005]
- 0.1 mM for diphosphate; Mus sp. [Reichert 1974]
- 0.105 mM for diphosphate (pH 8.0, 37°C, mutant S236A); Vigna radiata [Van 2005]
- 0.112 mM for diphosphate (pH 8.0, 37°C, mutant M237A); Vigna radiata [Van 2005]
- 0.113 mM for diphosphate (pH 7.5, 60°C, recombinat enzyme); Pyrococcus horikoshii [Jeon 2005]
- 0.12 mM for Imidodiphosphate; Bos taurus [Hiraishi 1997]
- 0.1224 mM for diphosphate (recombinant enzyme, pH 7.5, 30°C); Rhipicephalus microplus [Cruz 2018]
- 0.123 mM for diphosphate (pH 9.0, 25°C, 5 mM Mg2+, mutant G190A); Streptococcus gordonii [Ilias 2006]
- 0.13 mM for diphosphate (wild type hexamer, pH 7.5); Escherichia coli [Vainonen 2003]
- 0.14 mM for diphosphate; Bos taurus [Hiraishi 1997]
- 0.14 mM for diphosphate (pH 8.0, 37°C, mutant I227A); Vigna radiata [Van 2005]
- 0.146 mM for diphosphate (pH 8.0, 37°C, mutant T228A); Vigna radiata [Van 2005]
- 0.148 mM for diphosphate (pH 8.0, 37°C, mutant G221A); Vigna radiata [Van 2005]
- 0.154 mM for diphosphate (pH 8.0, 37°C, wild-type enzyme); Vigna radiata [Van 2005]
- 0.1554 mM for guanosine 5'-tetraphosphate (with 3 mM Zn2+, at pH 6.5 and 30°C); Trypanosoma cruzi [Galizzi 2013]
- 0.16 mM for diphosphate; Methanothermobacter thermautotrophicus [van Alebeek 1994]
- 0.161 mM for diphosphate (pH 3.0, 55°C); Sulfolobus acidocaldarius [Amano 1993]
- 0.163 mM for diphosphate (recombinant mutant I259D, pH 9.0, 25°C); Streptococcus gordonii [Ilias 2011]
- 0.173 mM for diphosphate (at pH 9.5 and 95°C); Pyrococcus furiosus [Yan 2013]
- 0.173 mM for diphosphate (pH 8.0, 37°C, recombinant mutant Y140F); Helicobacter pylori [Lee 2007]
- 0.185 mM for diphosphate (pH 8.0, 37°C, mutant A226S); Vigna radiata [Van 2005]
- 0.189 mM for ATP (pH 3.0, 55°C); Sulfolobus acidocaldarius [Amano 1993]
- 0.19 mM for Ca-diphosphate; Rhodopseudomonas palustris [Schwarm 1986]
- 0.196 mM for diphosphate (pH 8.0, 37°C, mutant A238S); Vigna radiata [Van 2005]
- 0.198 mM for Mg-diphosphate (pH 7.2, H136Q enzyme, trimeric); Escherichia coli [Baykov 1995]
- 0.199 mM for diphosphate (pH 8.0, 37°C, mutant S235A); Vigna radiata [Van 2005]
- 0.214 mM for diphosphate (recombinant enzyme); Helicobacter pylori [Chao 2006]
- 0.221 mM for diphosphate (pH 8.0, 37°C, mutant L239A); Vigna radiata [Van 2005]
- 0.23 mM for Mg-diphosphate; Rhodopseudomonas palustris [Schwarm 1986]
- 0.237 mM for ATP (pH 3.0, 55°C); Sulfolobus acidocaldarius [Amano 1993]
- 0.248 mM for diphosphate (recombinant mutant I259E, pH 9.0, 25°C); Streptococcus gordonii [Ilias 2011]
- 0.25-1.67 mM for diphosphate (varying Mg2+ and EDTA concentrations); Homo sapiens [Reichert 1974]
- 0.26 mM for diphosphate (recombinant enzyme, pH 8.5, 25°C); Haloferax volcanii [McMillan 2016]
- 0.27 mM for diphosphate (pH 8.0, 37°C, with Mn2+ as metal cofactor); Methanothrix thermoacetophila [Berger 2012]
- 0.29 mM for Co-diphosphate; Rhodopseudomonas palustris [Schwarm 1986]
- 0.305 mM for diphosphate (pH 8.0, 37°C, mutant F224A); Vigna radiata [Van 2005]
- 0.318 mM for diphosphate (pH 8.0, 37°C, mutant G222A); Vigna radiata [Van 2005]
- 0.32 mM for diphosphate (pH 7.5, 25°C, recombinant wild-type BT2127); Bacteroides thetaiotaomicron [Huang 2011]
- 0.3315 mM for polyphosphate glass type 15 (recombinant enzyme, pH 7.5, 30°C); Rhipicephalus microplus [Cruz 2018]
- 0.332 mM for diphosphate (pH 8.0, 37°C, mutant G241A); Vigna radiata [Van 2005]
- 0.35 mM for diphosphate (wild type enzyme, in 50 mM MOPS (pH 6.5), in the presence of Mg2+, at 80°C); Thermococcus onnurineus [Lee 2009a]
- 0.37 mM for diphosphate (pH 7.5, in the presence of Mg2+); Leishmania major [Gomez-Garcia 2004]
- 0.37 mM for Mn-diphosphate; Rhodopseudomonas palustris [Schwarm 1986]
- 0.4028 mM for diphosphate (pH 7.2, 37°C, recombinant mutant K136R); Plasmodium falciparum [Jamwal 2017]
- 0.438 mM for diphosphate (pH 8.0, 37°C, mutant L223A); Vigna radiata [Van 2005]
- 0.44 mM for Mg-diphosphate (pH 8, H140Q enzyme, trimeric); Escherichia coli [Baykov 1995]
- 0.48 mM for diphosphate (wild type enzyme, in 50 mM MOPS (pH 6.5), in the presence of Ni2+, at 80°C); Thermococcus onnurineus [Lee 2009a]
- 0.49 mM for diphosphate (wild type enzyme, in 50 mM MOPS (pH 6.5), in the presence of Co2+, at 80°C); Thermococcus onnurineus [Lee 2009a]
- 0.55 mM for diphosphate (pH 3); Aspergillus oryzae [Gold 1973]
- 0.55 mM for diphosphate (recombinant enzyme, pH 8.5, 42°C); Haloferax volcanii [McMillan 2016]
- 0.6 mM for diphosphate (pH 7.2, 25°C, wild-type enzyme); Desulfitobacterium hafniense [Anashkin 2016]
- 0.7244 mM for Triphosphate (recombinant enzyme, pH 7.5, 30°C); Rhipicephalus microplus [Cruz 2018]
- 0.8 mM for diphosphate (wild type dimer, pH 7.5); Escherichia coli [Vainonen 2003]
- 0.91 mM for Triphosphate (at pH 9.1 and 25°C); Escherichia coli [Kohn 2012]
- 1.2 mM for diphosphate (pH 6); Desulfovibrio desulfuricans [Ware 1971]
- 1.25 mM for diphosphate; Entamoeba histolytica [McLaughlin 1978]
- 1.3 mM for diphosphate (E145Q hexamer, pH 7.5); Escherichia coli [Vainonen 2003]
- 1.32 mM for diphosphate (pH 6.9); Aspergillus oryzae [Gold 1973]
- 1.37 mM for Triphosphate (at pH 9.5 and 95°C); Pyrococcus furiosus [Yan 2013]
- 1.65 mM for Mg2+; Dunaliella salina [Mortain-Bertrand 1996]
- 1.8 mM for diphosphate (E145Q dimer, pH 7.5); Escherichia coli [Vainonen 2003]
- 1.98 mM for diphosphate (pH 7.0, 50°C, in presence of 5 mM Mg2+); Hypophthalmichthys nobilis [Gao 2008]
- 11.8 mM for UTP (at pH 9.5 and 95°C); Pyrococcus furiosus [Yan 2013]
- 2.27 mM for Mg2+ (diphosphate at 1 mM, enzyme from astroblasts); Cricetinae [Stefanovic 1976]
- 3.12 mM for CDP (at pH 9.5 and 95°C); Pyrococcus furiosus [Yan 2013]
- 3.15 mM for Mg2+ (diphosphate at 1 mM, enzyme from neuroblasts); Cricetinae [Stefanovic 1976]
- 3.32 mM for UDP (at pH 9.5 and 95°C); Pyrococcus furiosus [Yan 2013]
- 3.47 mM for IDP (at pH 9.5 and 95°C); Pyrococcus furiosus [Yan 2013]
- 3.56 mM for GDP (at pH 9.5 and 95°C); Pyrococcus furiosus [Yan 2013]
- 3.61 mM for CTP (at pH 9.5 and 95°C); Pyrococcus furiosus [Yan 2013]
- 3.63 mM for GTP (at pH 9.5 and 95°C); Pyrococcus furiosus [Yan 2013]
- 35 mM for diphosphate (pH 7.2, 25°C, mutant enzyme S213N); Ethanoligenens harbinense [Anashkin 2016]
- 4.13 mM for ATP (at pH 9.5 and 95°C); Pyrococcus furiosus [Yan 2013]
- 4.2 mM for Mg-diphosphate (pH 7.2, H140Q enzyme, trimeric); Escherichia coli [Baykov 1995]
- 4.43 mM for ADP (at pH 9.5 and 95°C); Pyrococcus furiosus [Yan 2013]
- 4.9 mM for Mg2+; Methanothermobacter thermautotrophicus [van Alebeek 1994]
- 46 mM for diphosphate (pH 7.2, 25°C, wild-type enzyme); Ethanoligenens harbinense [Anashkin 2016]
- 5.01 mM for ITP (at pH 9.5 and 95°C); Pyrococcus furiosus [Yan 2013]
- 6.09 mM for UDP-glucose (at pH 9.5 and 95°C); Pyrococcus furiosus [Yan 2013]

kcat:
- 0.000165 s-1 for polyphosphate 75 (with 3 mM Zn2+, at pH 6.5 and 30°C); Trypanosoma cruzi [Galizzi 2013]
- 0.0022 s-1 for guanosine 5'-tetraphosphate (with 3 mM Zn2+, at pH 6.5 and 30°C); Trypanosoma cruzi [Galizzi 2013]
- 0.005 s-1 for ATP (less than 0.005/sec, pH 7.2, 25°C, in the presence of Mg2+); Saccharomyces cerevisiae [Zyryanov 2002]
- 0.014 s-1 for imidodiphosphoric acid (pH 7.2, 25°C, wild-type enzyme); Bacillus subtilis [Fabrichniy 2007]
- 0.05 s-1 for tripolyphosphate (pH 7.2, 25°C, in the presence of Mg2+); Saccharomyces cerevisiae [Zyryanov 2002]
- 0.13 s-1 for Triphosphate (with 3 mM Co2+, at pH 6.5 and 30°C); Trypanosoma cruzi [Galizzi 2013]
- 0.16 s-1 for diphosphate (wild type enzyme, in 50 mM MOPS (pH 6.5), in the presence of Mg2+, at 80°C); Thermococcus onnurineus [Lee 2009a]
- 0.21 s-1 for diphosphate (wild type enzyme, in 50 mM MOPS (pH 6.5), in the presence of Ni2+, at 80°C); Thermococcus onnurineus [Lee 2009a]
- 0.22 s-1 for diphosphate (wild type enzyme, in 50 mM MOPS (pH 6.5), in the presence of Co2+, at 80°C); Thermococcus onnurineus [Lee 2009a]
- 0.22 s-1 for diphosphate (with 3 mM Mg2+, at pH 8.5 and 30°C); Trypanosoma cruzi [Galizzi 2013]
- 0.34 s-1 for diphosphate (pH 7.2, D97E, resynthesis of diphosphate); Escherichia coli [Käpylä 1995]
- 0.53 s-1 for diphosphate (pH 7.2, 37°C, recombinant mutant D203N); Plasmodium falciparum [Jamwal 2017]
- 0.67 s-1 for diphosphate (pH 8, D97E, resynthesis of diphosphate); Escherichia coli [Käpylä 1995]
- 1.31 s-1 for diphosphate (pH 7.2, 37°C, wild-type enzyme, in presence of 0.5 mM AMP); Desulfitobacterium hafniense [Anashkin 2019]
- 1.64 s-1 for diphosphate (pH 7.2, 25°C); Moorella thermoacetica [Jaemsen 2007]
- 10 s-1 for diphosphate (pH 7.2, 25°C, mutant enzyme S213N); Desulfitobacterium hafniense [Anashkin 2016]
- 10.8 s-1 for diphosphate (pH 7.5, 22°C, recombinant wild-type enzyme); Medicago truncatula [Grzechowiak 2019]
- 104 s-1 for diphosphate (pH 6.5, wild type, resynthesis of diphosphate); Escherichia coli [Käpylä 1995]
- 1050 s-1 for diphosphate (recombinant enzyme, pH 8.5, 42°C); Haloferax volcanii [McMillan 2016]
- 109 s-1 for diphosphate (pH 7.5, 25°C, recombinant PPase1, in presence of Mg2+); Vibrio cholerae serotype O1 [Salminen 2006]
- 11 s-1 for diphosphate (recombinant mutant I259D, pH 9.0, 25°C); Streptococcus gordonii [Ilias 2011]
- 11.9 s-1 for diphosphate (pH 7.5, 25°C, isozyme PPa4); Arabidopsis thaliana [Navarro-De la Sancha 2007]
- 112 s-1 for diphosphate (pH 7.2, 37°C, mutant R276A, in presence of 0.5 mM Ap4A); Desulfitobacterium hafniense [Anashkin 2019]
- 114 s-1 for diphosphate (pH 8, wild type, resynthesis of diphosphate); Escherichia coli [Käpylä 1995]
- 115 s-1 for diphosphate (pH 7.2, 37°C, mutant R276A, in presence of 0.5 mM ATP); Desulfitobacterium hafniense [Anashkin 2019]
- 116 s-1 for diphosphate (pH 7.2, wild type, resynthesis of diphosphate); Escherichia coli [Käpylä 1995]
- 116 s-1 for ITP (at pH 9.5 and 95°C); Pyrococcus furiosus [Yan 2013]
- 12 s-1 for diphosphate (pH 7.2, D97E, hydrolysis of diphosphate); Escherichia coli [Käpylä 1995]
- 12.1 s-1 for diphosphate (pH 7.5, 25°C, isozyme PPa1); Arabidopsis thaliana [Navarro-De la Sancha 2007]
- 120 s-1 for diphosphate (pH 7.2, 37°C, mutant R276E, in presence of 0.5 mM ATP); Desulfitobacterium hafniense [Anashkin 2019]
- 1230 s-1 for diphosphate (at pH 9.5 and 95°C); Pyrococcus furiosus [Yan 2013]
- 155 s-1 for diphosphate (pH 7.2, wild type, hydrolysis of diphosphate); Escherichia coli [Käpylä 1995]
- 16.7 s-1 for Triphosphate (at pH 9.1 and 25°C); Escherichia coli [Kohn 2012]
- 1600 s-1 for diphosphate (pH 7.5, 25°C, recombinant PPase2, in presence of Mn2+); Vibrio cholerae serotype O1 [Salminen 2006]
- 1700 s-1 for diphosphate (pH 7.0, 75°C); Sulfolobus acidocaldarius [Hansen 1999]
- 173 s-1 for diphosphate (pH 7.2, 37°C, mutant R276K, in presence of 0.5 mM ATP); Desulfitobacterium hafniense [Anashkin 2019]
- 173.1 s-1 for diphosphate (pH 8.0, 37°C, recombinant mutant C16S); Helicobacter pylori [Lee 2007]
- 177 s-1 for diphosphate (in the presence of 5 mM Mg2+, in 50 mM Tris-HCl, at pH 9.0 and 25°C); Vibrio cholerae serotype O1 [Rodina 2009]
- 18 s-1 for diphosphate (pH 7.2, 37°C, mutant R276E, in presence of 0.5 mM AMP); Desulfitobacterium hafniense [Anashkin 2019]
- 1850 s-1 for diphosphate (pH 7.2, 25°C, wild-type enzyme); Ethanoligenens harbinense [Anashkin 2016]
- 187 s-1 for diphosphate (pH 8, wild type, hydrolysis of diphosphate); Escherichia coli [Käpylä 1995]
- 19.7 s-1 for ADP (at pH 9.5 and 95°C); Pyrococcus furiosus [Yan 2013]
- 2.1 s-1 for diphosphate (pH and temperature not specified in the publication); Thermococcus onnurineus [Lee 2009b]
- 21.4 s-1 for diphosphate (pH 7.5, 22°C, recombinant truncated mutant AtPPA1-DELTA(1-29)); Arabidopsis thaliana [Grzechowiak 2019]
- 21.8 s-1 for diphosphate (pH 7.2, 37°C, recombinant mutant K136R); Plasmodium falciparum [Jamwal 2017]
- 2130 s-1 for diphosphate (pH 9.0, 25°C, 5 mM Mg2+, mutant T191G); Streptococcus gordonii [Ilias 2006]
- 215 s-1 for diphosphate (pH 7.2, 37°C, mutant R276K, in presence of 0.5 mM Ap4A); Desulfitobacterium hafniense [Anashkin 2019]
- 2200 s-1 for diphosphate (pH 6.2, 56°C); Thermoplasma acidophilum [Richter 1992a]
- 225 s-1 for diphosphate (pH 7.2, 37°C, wild-type enzyme, in presence of 0.5 mM ATP); Desulfitobacterium hafniense [Anashkin 2019]
- 226 s-1 for Triphosphate (at pH 9.5 and 95°C); Pyrococcus furiosus [Yan 2013]
- 240 s-1 for diphosphate (pH 7.2, 37°C, mutant R276E, in presence of 0.5 mM Ap4A); Desulfitobacterium hafniense [Anashkin 2019]
- 25.8 s-1 for diphosphate (pH 7.2, 37°C, recombinant mutant D198N); Plasmodium falciparum [Jamwal 2017]
- 260 s-1 for diphosphate (pH 7.2, 25°C, in the presence of Mg2+); Saccharomyces cerevisiae [Zyryanov 2002]
- 266 s-1 for diphosphate (pH 7.2, 37°C, recombinant wild-type enzyme); Plasmodium falciparum [Jamwal 2017]
- 27.5 s-1 for UDP (at pH 9.5 and 95°C); Pyrococcus furiosus [Yan 2013]
- 29.7 s-1 for UDP-glucose (at pH 9.5 and 95°C); Pyrococcus furiosus [Yan 2013]
- 3.6 s-1 for diphosphate (pH 7.5, 25°C, recombinant wild-type BT2127); Bacteroides thetaiotaomicron [Huang 2011]
- 308 s-1 for diphosphate (pH 7.2, 37°C, wild-type enzyme, in presence of 0.5 mM Ap4A); Desulfitobacterium hafniense [Anashkin 2019]
- 320 s-1 for diphosphate (pH 7.2, 25°C, wild-type enzyme); Desulfitobacterium hafniense [Anashkin 2016]
- 3270 s-1 for diphosphate (pH 9.0, 25°C, 5 mM Mg2+, mutant G190A); Streptococcus gordonii [Ilias 2006]
- 343.9 s-1 for diphosphate (pH 8.0, 37°C, recombinant wild-type enzyme); Helicobacter pylori [Lee 2007]
- 3436 s-1 for diphosphate (pH 8.0, 90°C); Pyrococcus horikoshii [Lu 2014]
- 3460 s-1 for diphosphate (pH 9.0, 25°C, 5 mM Mg2+, mutant G190W); Streptococcus gordonii [Ilias 2006]
- 369 s-1 for diphosphate (pH 7.5, in the presence of Mg2+); Leishmania major [Gomez-Garcia 2004]
- 3693 s-1 for diphosphate (pH 7.5, in the presence of Ca2+); Leishmania major [Gomez-Garcia 2004]
- 38 s-1 for diphosphate (in the presence of 10 mM Mg2+, in 50 mM Mes-NaOH, at pH 6.5 and 25°C); Vibrio cholerae serotype O1 [Rodina 2009]
- 39.9 s-1 for GDP (at pH 9.5 and 95°C); Pyrococcus furiosus [Yan 2013]
- 390 s-1 for diphosphate (pH 7.5, 25°C, wild-type enzyme, 5 mM Mg2+); Escherichia coli [Vainonen 2005]
- 390 s-1 for diphosphate (wild type hexamer, pH 7.5); Escherichia coli [Vainonen 2003]
- 410 s-1 for diphosphate (pH 7.2, 25°C, mutant enzyme S213N); Ethanoligenens harbinense [Anashkin 2016]
- 42 s-1 for diphosphate (at pH 9.1 and 25°C); Escherichia coli [Kohn 2012]
- 4420 s-1 for diphosphate (recombinant mutant I259V, pH 9.0, 25°C); Streptococcus gordonii [Ilias 2011]
- 48 s-1 for diphosphate (recombinant mutant I259E, pH 9.0, 25°C); Streptococcus gordonii [Ilias 2011]
- 5.3 s-1 for diphosphate (pH 7.5, 22°C, recombinant wild-type enzyme); Arabidopsis thaliana [Grzechowiak 2019]
- 51 s-1 for diphosphate (in the presence of 0.005 mM Mn2+, in 50 mM HEPES-NaOH, at pH 7.5 and 25°C); Vibrio cholerae serotype O1 [Rodina 2009]
- 51.3 s-1 for CDP (at pH 9.5 and 95°C); Pyrococcus furiosus [Yan 2013]
- 52.5 s-1 for diphosphate (pH 7.2, 37°C, recombinant mutant D235N); Plasmodium falciparum [Jamwal 2017]
- 54 s-1 for diphosphate (pH 7.2, 37°C, mutant R276E, in presence of 0.5 mM ADP); Desulfitobacterium hafniense [Anashkin 2019]
- 55 s-1 for diphosphate (pH 8, D97E, hydrolysis of diphosphate); Escherichia coli [Käpylä 1995]
- 560 s-1 for diphosphate (recombinant mutant I260D, pH 9.0, 25°C); Streptococcus gordonii [Ilias 2011]
- 57.3 s-1 for IDP (at pH 9.5 and 95°C); Pyrococcus furiosus [Yan 2013]
- 570 s-1 for diphosphate (recombinant mutant I260E, pH 9.0, 25°C); Streptococcus gordonii [Ilias 2011]
- 58 s-1 for diphosphate (pH 7.2, 37°C, mutant R276A, in presence of 0.5 mM AMP); Desulfitobacterium hafniense [Anashkin 2019]
- 60.4 s-1 for diphosphate (pH 7.2, 37°C, recombinant mutant R158K); Plasmodium falciparum [Jamwal 2017]
- 6290 s-1 for diphosphate (pH 9.0, 25°C, 5 mM Mg2+, wild-type enzyme); Streptococcus gordonii [Ilias 2006]
- 6290 s-1 for diphosphate (recombinant wild-type enzyme, pH 9.0, 25°C); Streptococcus gordonii [Ilias 2011]
- 6480 s-1 for diphosphate (recombinant mutant I260V, pH 9.0, 25°C); Streptococcus gordonii [Ilias 2011]
- 7.2 s-1 for diphosphate (pH 7.2, 37°C, wild-type enzyme, in presence of 0.5 mM ADP); Desulfitobacterium hafniense [Anashkin 2019]
- 7.7 s-1 for diphosphate (E145Q mutant dimer, pH 7.5); Escherichia coli [Vainonen 2003]
- 744 s-1 for diphosphate (pH 7.5, 60°C, recombinat enzyme); Pyrococcus horikoshii [Jeon 2005]
- 76 s-1 for diphosphate (wild type dimer, pH 7.5); Escherichia coli [Vainonen 2003]
- 78.4 s-1 for diphosphate (pH 8.0, 37°C, recombinant mutant Y140F); Helicobacter pylori [Lee 2007]
- 800 s-1 for diphosphate (recombinant enzyme); Synechocystis sp. [Gomez-Garcia 2007]
- 83 s-1 for diphosphate (E145Q mutant hexamer, pH 7.5); Escherichia coli [Vainonen 2003]
- 83 s-1 for diphosphate (pH 7.5, 25°C, hexameric mutant E145Q, 5 mM Mg2+); Escherichia coli [Vainonen 2005]
- 850 s-1 for diphosphate; Anabaena sp., Pseudanabaena sp. [Gomez-Garcia 2007]
- 86 s-1 for diphosphate (pH 6.5, wild type, hydrolysis of diphosphate); Escherichia coli [Käpylä 1995]
- 88 s-1 for diphosphate (pH 7.2, 37°C, mutant R276A, in presence of 0.5 mM ADP); Desulfitobacterium hafniense [Anashkin 2019]
- 91.7 s-1 for ATP (at pH 9.5 and 95°C); Pyrococcus furiosus [Yan 2013]
- 91.7 s-1 for GTP (at pH 9.5 and 95°C); Pyrococcus furiosus [Yan 2013]
- 916 s-1 for diphosphate (native enzyme); Synechocystis sp. [Gomez-Garcia 2007]
- 93 s-1 for diphosphate (in the presence of 2 mM Mg2+, in 50 mM HEPES-NaOH, at pH 7.5 and 25°C); Vibrio cholerae serotype O1 [Rodina 2009]
- 94.2 s-1 for CTP (at pH 9.5 and 95°C); Pyrococcus furiosus [Yan 2013]
- 99.1 s-1 for UTP (at pH 9.5 and 95°C); Pyrococcus furiosus [Yan 2013]

kcat/KM:
- 0.00141 mM-1 s-1 for guanosine 5'-tetraphosphate (with 3 mM Zn2+, at pH 6.5 and 30°C); Trypanosoma cruzi [Galizzi 2013]
- 0.0026 mM-1 s-1 for diphosphate (in the presence of Mg2+, at pH 7.5 and 25°C); Vibrio cholerae serotype O1 [Rodina 2009]
- 0.00948 mM-1 s-1 for polyphosphate 75 (with 3 mM Zn2+, at pH 6.5 and 30°C); Trypanosoma cruzi [Galizzi 2013]
- 0.44 mM-1 s-1 for diphosphate (wild type enzyme, in 50 mM MOPS (pH 6.5), in the presence of Ni2+, at 80°C); Thermococcus onnurineus [Lee 2009a]
- 0.45 mM-1 s-1 for diphosphate (wild type enzyme, in 50 mM MOPS (pH 6.5), in the presence of Co2+, at 80°C); Thermococcus onnurineus [Lee 2009a]
- 0.46 mM-1 s-1 for diphosphate (wild type enzyme, in 50 mM MOPS (pH 6.5), in the presence of Mg2+, at 80°C); Thermococcus onnurineus [Lee 2009a]
- 101500 mM-1 s-1 for diphosphate (recombinant wild-type enzyme, pH 9.0, 25°C); Streptococcus gordonii [Ilias 2011]
- 1019 mM-1 s-1 for diphosphate (pH 7.5, 22°C, recombinant wild-type enzyme); Medicago truncatula [Grzechowiak 2019]
- 10560 mM-1 s-1 for diphosphate (recombinant mutant I260E, pH 9.0, 25°C); Streptococcus gordonii [Ilias 2011]
- 11.2 mM-1 s-1 for GDP (at pH 9.5 and 95°C); Pyrococcus furiosus [Yan 2013]
- 1148.8 mM-1 s-1 for diphosphate (pH 7.2, 37°C, recombinant mutant D235N); Plasmodium falciparum [Jamwal 2017]
- 120000 mM-1 s-1 for diphosphate (recombinant mutant I260V, pH 9.0, 25°C); Streptococcus gordonii [Ilias 2011]
- 13660 mM-1 s-1 for diphosphate (recombinant mutant I260D, pH 9.0, 25°C); Streptococcus gordonii [Ilias 2011]
- 148.1 mM-1 s-1 for diphosphate (pH 7.5, 22°C, recombinant wild-type enzyme); Arabidopsis thaliana [Grzechowiak 2019]
- 16.4 mM-1 s-1 for CDP (at pH 9.5 and 95°C); Pyrococcus furiosus [Yan 2013]
- 16.5 mM-1 s-1 for IDP (at pH 9.5 and 95°C); Pyrococcus furiosus [Yan 2013]
- 164 mM-1 s-1 for Triphosphate (at pH 9.5 and 95°C); Pyrococcus furiosus [Yan 2013]
- 193.5 mM-1 s-1 for diphosphate (recombinant mutant I259E, pH 9.0, 25°C); Streptococcus gordonii [Ilias 2011]
- 22.2 mM-1 s-1 for ATP (at pH 9.5 and 95°C); Pyrococcus furiosus [Yan 2013]
- 23.2 mM-1 s-1 for ITP (at pH 9.5 and 95°C); Pyrococcus furiosus [Yan 2013]
- 25.2 mM-1 s-1 for GTP (at pH 9.5 and 95°C); Pyrococcus furiosus [Yan 2013]
- 26.1 mM-1 s-1 for CTP (at pH 9.5 and 95°C); Pyrococcus furiosus [Yan 2013]
- 26600 mM-1 s-1 for diphosphate (pH 7.2, 37°C, recombinant wild-type enzyme); Plasmodium falciparum [Jamwal 2017]
- 27 mM-1 s-1 for diphosphate (with 3 mM Mg2+, at pH 8.5 and 30°C); Trypanosoma cruzi [Galizzi 2013]
- 4.44 mM-1 s-1 for ADP (at pH 9.5 and 95°C); Pyrococcus furiosus [Yan 2013]
- 4.87 mM-1 s-1 for UDP-glucose (at pH 9.5 and 95°C); Pyrococcus furiosus [Yan 2013]
- 495.4 mM-1 s-1 for diphosphate (pH 7.5, 22°C, recombinant truncated mutant AtPPA1-DELTA(1-29)); Arabidopsis thaliana [Grzechowiak 2019]
- 54.12 mM-1 s-1 for diphosphate (pH 7.2, 37°C, recombinant mutant K136R); Plasmodium falciparum [Jamwal 2017]
- 605.6 mM-1 s-1 for diphosphate (pH 7.2, 37°C, recombinant mutant D198N); Plasmodium falciparum [Jamwal 2017]
- 67.5 mM-1 s-1 for diphosphate (recombinant mutant I259D, pH 9.0, 25°C); Streptococcus gordonii [Ilias 2011]
- 7.8 mM-1 s-1 for Triphosphate (with 3 mM Co2+, at pH 6.5 and 30°C); Trypanosoma cruzi [Galizzi 2013]
- 7100 mM-1 s-1 for diphosphate (at pH 9.5 and 95°C); Pyrococcus furiosus [Yan 2013]
- 8.28 mM-1 s-1 for UDP (at pH 9.5 and 95°C); Pyrococcus furiosus [Yan 2013]
- 8.4 mM-1 s-1 for UTP (at pH 9.5 and 95°C); Pyrococcus furiosus [Yan 2013]
- 80360 mM-1 s-1 for diphosphate (recombinant mutant I259V, pH 9.0, 25°C); Streptococcus gordonii [Ilias 2011]
- 89 mM-1 s-1 for diphosphate (pH 7.5, 25°C, recombinant wild-type BT2127); Bacteroides thetaiotaomicron [Huang 2011]
- 9.85 mM-1 s-1 for diphosphate (pH 7.2, 37°C, recombinant mutant D203N); Plasmodium falciparum [Jamwal 2017]
- 940.8 mM-1 s-1 for diphosphate (pH 7.2, 37°C, recombinant mutant R158K); Plasmodium falciparum [Jamwal 2017]

References:
[Gold 1973] Gold, E.W.; Veitch, F.P. Studies on a pyrophosphatase and glucose-6-phosphatase from Aspergillus oryzae (1973), Biochim. Biophys. Acta, 327, 166-175.
[Schwarm 1986] Schwarm, H.M.; Vigenschow, H.; Knobloch, K. Purification and properties of a soluble inorganic pyrophosphatase from Rhodopseudomonas palustris (1986), Biol. Chem. Hoppe-Seyler, 367, 119-126.
[McLaughlin 1978] McLaughlin, J.; Lindmark, D.G.; Mueller, M. Inorganic pyrophosphatase and nucleoside diphosphatase in the parasitic protozoon, Entamoeba histolytica (1978), Biochem. Biophys. Res. Commun., 82, 913-920.
[Stefanovic 1976] Stefanovic, V.; Mandel, P.; Rosenberg, A. Properties of ecto-(inoganic) pyrophosphatase of nervous system cells in culture. Activation upon partial release of sialic acid from the cell surface (1976), J. Biol. Chem., 251, 493-497.
[Reichert 1974] Reichert, W.H.; Lauter, C.J.; Trams, E.G. Inorganic pyrophosphatase in cultured cells (1974), Biochim. Biophys. Acta, 370, 556-563.
[Ware 1971] Ware, D.A.; Postgate, J.R. Physiological and chemical properties of a reductant-activated inorganic pyrophosphatase from Desulfovibrio desulfuricans (1971), J. Gen. Microbiol., 67, 145-160.
[Oliva 2000] Oliva, G.; Romero, I.; Ayala, G.; Barrios-Jacobo, I.; Celis, H. Characterization of the inorganic pyrophosphatase from the pathogenic bacterium Heliobacter pylori (2000), Arch. Microbiol., 174, 104-110.
[Baykov 1995] Baykov, A.A.; Dudarenkov, V.Y.; Käpylä, J.; Salminen, T.; Hyytiä, T.; Kasho, V.N.; Husgafvel, S.; Cooperman, B.S.; Goldman, A.; Lahti, R. Dissociation of hexameric Escherichia coli inorganic pyrophosphatase into trimers on His-136 -> Gln or His-140 -> substitution and its effect on enzyme catalytic activities (1995), J. Biol. Chem., 270, 30804-30812.
[Hiraishi 1997] Hiraishi, H.; Ohmagari, T.; Otsuka, Y.; Yokoi, F.; Kumon, A. Purification and characterization of hepatic inorganic pyrophosphatase hydrolysing imidodiphosphate (1997), Arch. Biochem. Biophys., 341, 153-159.
[Mortain-Bertrand 1996] Mortain-Bertrand, A.; Amrani, A.; Davail, S.; Rey, P.; Suire, C.; Lamant, A. Purification and characterization of the plastidial inorganic pyrophosphatase from Dunaliella salina (1996), Plant Physiol. Biochem., 34, 343-352.
[Käpylä 1995] Käpylä, J; Hyytiä, T.; Lahti, R.; Goldman, A.; Baykov, A.A.; Cooperman, B.S. Effect of D97E substitution on the kinetic and thermodynamic properties of Escherichia coli inorganic pyrophosphatase (1995), Biochemistry, 34, 792-800.
[van Alebeek 1994] van Alebeek, G.J.W.; Keltjens, J.T.; van der Drift, C. Purification and characterization of inorganic pyrophosphatase from Methanobacterium thermoautotrophicum (strain H) (1994), Biochim. Biophys. Acta, 1206, 231-239.
[Zyryanov 2002] Zyryanov, A.B.; Shestakov, A.S.; Lahti, R.; Baykov, A.A. Mechanism by which metal cofactors control substrate specificity in pyrophosphatase (2002), Biochem. J., 367, 901-906.
[Vainonen 2003] Vainonen, Y.P.; Vorobyeva, N.N.; Kurilova, S.A.; Nazarova, T.I.; Rodina, E.V.; Avaeva, S.M. Active dimeric form of inorganic pyrophosphatase from Escherichia coli (2003), Biochemistry, 68, 1195-1199.
[Gomez-Garcia 2004] Gomez-Garcia, M.R.; Ruiz-Perez, L.M.; Gonzalez-Pacanowska, D.; Serrano, A. A novel calcium-dependent soluble inorganic pyrophosphatase from the trypanosomatid Leishmania major (2004), FEBS Lett., 560, 158-166.
[Jeon 2005] Jeon, S.J.; Ishikawa, K. Characterization of the family I inorganic pyrophosphatase from Pyrococcus horikoshii OT3 (2005), Archaea, 1, 385-389.
[Vainonen 2005] Vainonen, J.P.; Vorobyeva, N.N.; Rodina, E.V.; Nazarova, T.I.; Kurilova, S.A.; Skoblov, J.S.; Avaeva, S.M. Metal-free PPi activates hydrolysis of MgPPi by an Escherichia coli inorganic pyrophosphatase (2005), Biochemistry (Moscow), 70, 69-78.
[Salminen 2006] Salminen, A.; Ilias, M.; Belogurov, G.A.; Baykov, A.A.; Lahti, R.; Young, T. Two soluble pyrophosphatases in Vibrio cholerae: transient redundancy or enduring cooperation? (2006), Biochemistry (Moscow), 71, 978-982.
[Van 2005] Van, R.C.; Pan, Y.J.; Hsu, S.H.; Huang, Y.T.; Hsiao, Y.Y.; Pan, R.L. Role of transmembrane segment 5 of the plant vacuolar H+-pyrophosphatase (2005), Biochim. Biophys. Acta, 1709, 84-94.
[Ilias 2006] Ilias, M.; Young, T.W. Streptococcus gordonii soluble inorganic pyrophosphatase: An important role for the interdomain region in enzyme activity (2006), Biochim. Biophys. Acta, 1764, 1299-1306.
[Hansen 1999] Hansen, T.; Urbanke, C.; Leppänen, V.M.; Goldman, A.; Brandenburg, K.; Schäfer, G. The extreme thermostable pyrophosphatase from Sulfolobus acidocaldarius: enzymatic and comparative biophysical characterization (1999), Arch. Biochem. Biophys., 363, 135-147.
[Lee 2007] Lee, M.J.; Huang, H.; Lin, W.; Yang, R.R.; Liu, C.L.; Huang, C.Y. Activation of Helicobacter pylori inorganic pyrophosphatase and the importance of Cys16 in thermostability, enzyme activation and quaternary structure (2007), Arch. Microbiol., 188, 473-482.
[Jaemsen 2007] Jaemsen, J.; Tuominen, H.; Salminen, A.; Belogurov, G.A.; Magretova, N.N.; Baykov, A.A.; Lahti, R. A CBS domain-containing pyrophosphatase of Moorella thermoacetica is regulated by adenine nucleotides (2007), Biochem. J., 408, 327-333.
[Gomez-Garcia 2007] Gomez-Garcia, M.R.; Losada, M.; Serrano, A. Comparative biochemical and functional studies of family I soluble inorganic pyrophosphatases from photosynthetic bacteria (2007), FEBS J., 274, 3948-3959.
[Fabrichniy 2007] Fabrichniy, I.P.; Lehtioe, L.; Tammenkoski, M.; Zyryanov, A.B.; Oksanen, E.; Baykov, A.A.; Lahti, R.; Goldman, A. A trimetal site and substrate distortion in a family II inorganic pyrophosphatase (2007), J. Biol. Chem., 282, 1422-1431.
[Gao 2008] Gao, R.; Xue, C.; Yuan, L.; Zhang, J.; Li, Z.; Xue, Y.; Feng, H. Purification and characterization of pyrophosphatase from bighead carp (Aristichthys nobilis) (2008), Lebensm. Wiss. Technol., 41, 254-261.
[Navarro-De la Sancha 2007] Navarro-De la Sancha, E.; Coello-Coutino, M.P.; Valencia-Turcotte, L.G.; Hernandez-Dominguez, E.E.; Trejo-Yepes, G.; Rodriguez-Sotres, R. Characterization of two soluble inorganic pyrophosphatases from Arabidopsis thaliana (2007), Plant Sci., 172, 796-807.
[Chao 2006] Chao, T.; Huang, H.; Tsai, J.; Huang, C.; Sun, Y. Kinetic and structural properties of inorganic pyrophosphatase from the pathogenic bacterium Helicobacter pylori (2006), Proteins, 65, 670-680.
[Rodina 2009] Rodina, E.V.; Samygina, V.R.; Vorobyeva, N.N.; Sitnik, T.S.; Kurilova, S.A.; Nazarova, T.I. Structural and kinetic features of family I inorganic pyrophosphatase from Vibrio cholerae (2009), Biochemistry (Moscow), 74, 734-742.
[Lee 2009a] Lee, H.S.; Cho, Y.; Kim, Y.J.; Lho, T.O.; Cha, S.S.; Lee, J.H.; Kang, S.G. A novel inorganic pyrophosphatase in Thermococcus onnurineus NA1 (2009), FEMS Microbiol. Lett., 300, 68-74.
[Lee 2009b] Lee, H.S.; Kim, Y.J.; Lee, J.H.; Kang, S.G. Identification and characterization of inorganic pyrophosphatase and PAP phosphatase from Thermococcus onnurineus NA1 (2009), J. Bacteriol., 191, 3415-3419.
[Huang 2011] Huang, H.; Patskovsky, Y.; Toro, R.; Farelli, J.D.; Pandya, C.; Almo, S.C.; Allen, K.N.; Dunaway-Mariano, D. Divergence of structure and function in the haloacid dehalogenase enzyme superfamily: Bacteroides thetaiotaomicron BT2127 is an inorganic pyrophosphatase (2011), Biochemistry, 50, 8937-8949.
[Amano 1993] Amano, T.; Wakagi, T.; Oshima, T. An ecto-enzyme from Sulfolobus acidocaldarius strain 7 which catalyzes hydrolysis of inorganic pyrophosphate, ATP, and ADP: purification and characterization (1993), J. Biochem., 114, 329-333.
[Ilias 2011] Ilias, M.; White, S.A.; Young, T.W. Isoleucine 259 and isoleucine 260 residues in Streptococcus gordonii soluble inorganic pyrophosphatase play an important role in enzyme activity (2011), J. Biosci. Bioeng., 112, 8-13.
[Berger 2012] Berger, S.; Welte, C.; Deppenmeier, U. Acetate activation in Methanosaeta thermophila: characterization of the key enzymes pyrophosphatase and acetyl-CoA synthetase (2012), Archaea, 2012, 315153.
[Richter 1992a] Richter, O.M.; Schäfer, G. Purification and enzymic characterization of the cytoplasmic pyrophosphatase from the thermoacidophilic archaebacterium Thermoplasma acidophilum (1992), Eur. J. Biochem., 209, 343-349.
[Lu 2014] Lu, D.; Xie, G.; Gao, R. Cloning, purification, and characterization of inorganic pyrophosphatase from the hyperthermophilic archaea Pyrococcus horikoshii (2014), Protein Expr. Purif., 99, 94-98.
[Yan 2013] Yan, X.; Dong, Q.; Zheng, M.; Yang, Z. Characterization of a family I-liked alkaline-resistant inorganic pyrophosphatase from the hyperthermophilic archaeon Pyrococcus furiosus for rapid determination of sugar nucleotidyltransferase at high temperature (2013), J. Mol. Catal. B, 98, 15-20.
[Galizzi 2013] Galizzi, M.; Bustamante, J.M.; Fang, J.; Miranda, K.; Soares Medeiros, L.C.; Tarleton, R.L.; Docampo, R. Evidence for the role of vacuolar soluble pyrophosphatase and inorganic polyphosphate in Trypanosoma cruzi persistence (2013), Mol. Microbiol., 90, 699-715.
[Kohn 2012] Kohn, G.; Delvaux, D.; Lakaye, B.; Servais, A.C.; Scholer, G.; Fillet, M.; Elias, B.; Derochette, J.M.; Crommen, J.; Wins, P.; Bettendorff, L. High inorganic triphosphatase activities in bacteria and mammalian cells: identification of the enzymes involved (2012), PLoS ONE, 7, e43879.
[McMillan 2016] McMillan, L.J.; Hepowit, N.L.; Maupin-Furlow, J.A. Archaeal inorganic pyrophosphatase displays robust activity under high-salt conditions and in organic solvents (2016), Appl. Environ. Microbiol., 82, 538-548 .
[Anashkin 2019] Anashkin, V.A.; Orlov, V.N.; Lahti, R.; Baykov, A.A. An arginine residue involved in allosteric regulation of cystathionine beta-synthase (CBS) domain-containing pyrophosphatase (2019), Arch. Biochem. Biophys., 662, 40-48 .
[Anashkin 2016] Anashkin, V.A.; Salminen, A.; Vorobjeva, N.N.; Lahti, R.; Baykov, A.A. An asparagine residue mediates intramolecular communication in nucleotide-regulated pyrophosphatase (2016), Biochem. J., 473, 2097-2107 .
[Grzechowiak 2019] Grzechowiak, M.; Ruszkowski, M.; Sliwiak, J.; Szpotkowski, K.; Sikorski, M.; Jaskolski, M. Crystal structures of plant inorganic pyrophosphatase, an enzyme with a moonlighting autoproteolytic activity (2019), Biochem. J., 476, 2297-2319 .
[Cruz 2018] Cruz, C.S.; Costa, E.P.; Machado, J.A.; Silva, J.N.; Romeiro, N.C.; Moraes, J.; Silva, J.R.; Fonseca, R.N.; Vaz, I.S.; Logullo, C.; Campos, E. A soluble inorganic pyrophosphatase from the cattle tick Rhipicephalus microplus capable of hydrolysing polyphosphates (2018), Insect Mol. Biol., 27, 260-267 .
[Jamwal 2017] Jamwal, A.; Yogavel, M.; Abdin, M.Z.; Jain, S.K.; Sharma, A. Structural and biochemical characterization of apicomplexan inorganic pyrophosphatases (2017), Sci. Rep., 7, 5255 .